MNXR95109: 7-glutamyl-DHF transport, lysosomal

Reaction: Heptaglutamyl folate (DHF) (MNXM5779) [side 1] = Heptaglutamyl folate (DHF) (MNXM5779) [side 2]
Mass and charge balanced. Transport between compartments.
Compounds:
- Heptaglutamyl folate (DHF) (MNXM5779; biggM:7dhf), C49H55N13O24, charge -8, SMILES NC1=NC2=C(N=C(CNC3=CC=C(C(=O)N(C(=O)CCC(N)C(=O)[O-])[C@](C(=O)CCC(N)C(=O)[O-])(C(=O)OC(=O)CCC(N)C(=O)[O-])C(C(=O)CCC(N)C(=O)[O-])(C(=O)CCC(N)C(=O)[O-])C(C(=O)[O-])C(=O)CCC(N)C(=O)[O-])C=C3)CN2)C([O-])=N1

The same reaction in each source database:
- BiGG 7DHFtl (7-glutamyl-DHF transport, lysosomal): Heptaglutamyl folate (DHF) [lysosome] = Heptaglutamyl folate (DHF) [cytosol]
- BiGG 7DHFtm (7-glutamyl-DHF transport,m mitochondrial): Heptaglutamyl folate (DHF) [cytosol] = Heptaglutamyl folate (DHF) [mitochondrion]
- BiGG EX_7dhf_e (Heptaglutamyl folate (DHF) exchange): Heptaglutamyl folate (DHF) [model boundary] = Heptaglutamyl folate (DHF) [extracellular]
